Acetyl-CoA synthetase is a conserved regulator of autophagy and lifespan
Acetyl-CoA synthetase is a conserved regulator of autophagy and lifespan. Hamed Mirzaei, et al. Cell Metab. 2014 Apr 1;19(4):555-557. PMC4036695, F1

A model for nutrient signaling, acetate-dependent acetyl-CoA synthesis, epigenetic modifications, autophagy, and longevity. In yeast acetyl-CoA is produced through the mitochondrial pathways (Ach1 or Mpc1 dependent) and through the Acs2-dependent nucleo-cytoplasmic pathway. The hyper-activation of the Acs2-pathway by high levels of acetate results in increased levels of nucleo-cytoplasmic acetyl-CoA, which, in turn, leads to hyperacetylation of histones, reduced expression of ATG genes, autophagy inhibition, and shortened lifespan. However, relatively high levels of ketone bodies are associated with longevity extension in mutants lacking Tor-Sch9 or Ras-PKA signaling, indicating that, similarly to ketone bodies, this carbon source can promote either toxic or protective effects depending on the signaling state of cell. In this model, solid arrows indicate known pathways while dashed arrows indicate putative pathways based on current knowledge.

Automatic matches of the figure's words to Homo sapiens gene names (unchecked): MPC1
